# UriR regulon

Organism: Corynebacterium glutamicum ATCC 13032
Source: RegPrecise 3
Regulator type: Transcription factor
Regulation mode: repressor
Size: 5 genes in 2 operons
Method: comparative genomics reconstruction; positions are relative to the first gene's start codon

Regulated operons:
Operon uriR-rbsK-uriT-uriH
  Site: ATGTAATCGTTTGCAG at -60 (score 6.2)
  uriR (cg1547): Uridine utilization transcriptional regulator UriR, LacI family
  rbsK (cg1546): Ribokinase (EC 2.7.1.15)
  uriT (cg1545): Uridine transporter
  uriH (cg1543): Inosine-uridine preferring nucleoside hydrolase (EC 3.2.2.1)
Operon rbsK
  Site: ATGAAAACGTTTGCAT at -36 (score 6.4)
  rbsK (cg2554): Ribokinase (EC 2.7.1.15)

Biological process: Pyrimidine utilization; Uridine utilization
Effector: New effector
Regulator family: LacI
Regulator locus tag: cg1547
Regulog: UriR - Corynebacteriaceae
